# AT5G62430 regulon

Organism: Arabidopsis thaliana
Source: ATRM (Arabidopsis Transcriptional Regulatory Map)

Repressed targets (2):
- FT (AT1G65480), PEBP (phosphatidylethanolamine-binding protein) family protein: PMID 19011118
- CO (AT5G15840), B-box type zinc finger protein with CCT domain-containing protein: PMID 16002617, 16709197, 17908925, 18296724, 18791256, 19154317

Regulator gene: cycling DOF factor 1
